iAPECO1_1312: Glyoxylate Metabolism
Organism: Escherichia coli APEC O1
4 reactions and 4 genes.

1. Glyoxalate carboligase (GLXCL), EC 4.1.1.47
   2 Glyoxylate + H+ => 2-Hydroxy-3-oxopropanoate + CO2  (cytosol)
   Genes: APECO1_RS02580

2. Glycerate kinase (GLYCK), EC 2.7.1.31
   ATP + (R)-Glycerate => 3-Phospho-D-glycerate + ADP + H+  (cytosol)
   Genes: APECO1_RS02610

3. Glycolate dehydrogenase (NADP) (GLYCLTDy), EC 1.1.1.79
   Glyoxylate + H+ + Nicotinamide adenine dinucleotide phosphate - reduced => Glycolate + Nicotinamide adenine dinucleotide phosphate  (cytosol)
   Genes: APECO1_RS05200 or APECO1_RS20380

4. Glycolate dehydrogenase (NAD) (GLYCLTDx), EC 1.1.1.79, 1.1.1.26, 1.1.1.29
   Glyoxylate + H+ + Nicotinamide adenine dinucleotide - reduced => Glycolate + Nicotinamide adenine dinucleotide  (cytosol)
   Genes: APECO1_RS20380 or APECO1_RS05200

Genes: APECO1_RS02580, APECO1_RS02610, APECO1_RS05200, APECO1_RS20380